DCAF13 inhibits the p53 signaling pathway by promoting p53 ubiquitination modification in lung adenocarcinoma
DCAF13 inhibits the p53 signaling pathway by promoting p53 ubiquitination modification in lung adenocarcinoma. Shan Wei, et al. J Exp Clin Cancer Res. 2024;43:3. PMC10759521, F9

A model diagram of DCAF13 promotes p53 protein ubiquitination degradation via CRL4 complex, which in turn inhibits the p53 signaling pathway, leading to the altered histone modifications of CDKN1A, BAX and FAS, and ultimately promotes LUAD progression

Candidate Homo sapiens genes, from OCR of the figure and alias matching: CUL4A, DDB1, DCAF13, RBX1, FAS, BAX, CDKN1A
